EC 2.3.1.193: tRNA(Met) cytidine acetyltransferase

Reaction catalysed:
- cytidine(34) in elongator tRNA(Met) + acetyl-CoA + ATP + H2O = N(4)-acetylcytidine(34) in elongator tRNA(Met) + ADP + phosphate + CoA + H(+)
Comments:
- The enzyme acetylates the wobble base C34 of the CAU anticodon of elongation-specific tRNA(Met).
- Escherichia coli TmcA strictly discriminates elongator tRNA(Met) from tRNA(Ile), which is structurally similar and has the same anticodon loop, mainly by recognizing the C27-G43 pair in the anticodon stem.
- The enzyme can use GTP in place of ATP for formation of N(4)-acetylcytidine.
Class: Transferases (EC 2.-.-.-) > Acyltransferases (EC 2.3.-.-) > Transferring groups other than amino-acyl groups (EC 2.3.1.-)
Rhea reactions: cytidine(34) in elongator tRNA(Met) + acetyl-CoA + ATP + H2O = N(4)-acetylcytidine(34) in elongator tRNA(Met) + ADP + phosphate + CoA + H(+) (RHEA:43788)

Swiss-Prot proteins (26 in 25 organisms):
- Actinobacillus pleuropneumoniae serotype 5b (strain L20): tmcA (A3N059)
- Aeropyrum pernix (strain ATCC 700893 / DSM 11879 / JCM 9820 / NBRC 100138 / K1): tmcA (Q9YBQ6)
- Citrobacter koseri (strain ATCC BAA-895 / CDC 4225-83 / SGSC4696): tmcA (A8ADB3)
- Escherichia coli (strain K12): tmcA (P76562)
- Haemophilus ducreyi (strain 35000HP / ATCC 700724): tmcA (Q7VLN6)
- Haemophilus influenzae (strain ATCC 51907 / DSM 11121 / KW20 / Rd): tmcA (P44140)
- Haloarcula marismortui (strain ATCC 43049 / DSM 3752 / JCM 8966 / VKM B-1809) (Halobacterium marismortui): tmcA (Q5V5M5)
- Haloferax volcanii (strain ATCC 29605 / DSM 3757 / JCM 8879 / NBRC 14742 / NCIMB 2012 / VKM B-1768 / DS2) (Halobacterium volcanii): tmcA (D4GW73)
- Idiomarina loihiensis (strain ATCC BAA-735 / DSM 15497 / L2-TR): tmcA (Q5QY69)
- Methanopyrus kandleri (strain AV19 / DSM 6324 / JCM 9639 / NBRC 100938): tmcA (Q8TYZ5)
- Nitrosococcus halophilus (strain Nc4): tmcA (D5C1K8)
- Pectobacterium atrosepticum (strain SCRI 1043 / ATCC BAA-672) (Erwinia carotovora subsp. atroseptica): tmcA (Q6D7Q9)
- Photorhabdus asymbiotica subsp. asymbiotica (strain ATCC 43949 / 3105-77) (Xenorhabdus luminescens (strain 2)): tmcA (C7BGY4)
- Pyrococcus abyssi (strain GE5 / Orsay): tmcA (Q9UZ78)
- Pyrococcus furiosus (strain ATCC 43587 / DSM 3638 / JCM 8422 / Vc1): tmcA (Q8U3G4)
- Saccharolobus islandicus (strain Y.G.57.14 / Yellowstone #1) (Sulfolobus islandicus): tmcA (C3N792)
- Saccharolobus solfataricus (strain ATCC 35092 / DSM 1617 / JCM 11322 / P2) (Sulfolobus solfataricus): tmcA1 (Q980C5), tmcA2 (Q97U12)
- Salmonella typhimurium (strain LT2 / SGSC1412 / ATCC 700720): tmcA (Q8ZN74)
- Shigella flexneri serotype 5b (strain 8401): tmcA (Q0T243)
- Thermococcus kodakarensis (strain ATCC BAA-918 / JCM 12380 / KOD1) (Pyrococcus kodakaraensis (strain KOD1)): tmcA (Q5JHC6)
- Thermococcus sp. (strain AM4): tmcA (B7R4L8)
- Thermofilum pendens (strain DSM 2475 / Hrk 5): tmcA (A1RY08)
- Vibrio cholerae serotype O1 (strain ATCC 39315 / El Tor Inaba N16961): tmcA (Q9KKJ5)
- Yersinia enterocolitica serotype O:8 / biotype 1B (strain NCTC 13174 / 8081): tmcA (A1JL12)
- Yersinia pestis (strain D106004): tmcA (D0JFM7)
